Organism: Homo sapiens
Source: Vesiclepedia, tissue

Members (6264):
- 2, A2M, A2ML1, AACS, AAMDC, AARS1, AARS2, AASDH, AASDHPPT, AATF, ABAT, ABCA1, ABCA13, ABCA2, ABCB1, ABCB11, ABCB4, ABCB6, ABCB8, ABCC1, ABCC11, ABCC12, ABCC2, ABCC3, ABCC4, ABCD1, ABCD3, ABCE1, ABCF1, ABCF2, ABCF3, ABCG1, ABCG2, ABCG4, ABHD10, ABHD11, ABHD12, ABHD14B, ABHD17B, ABHD17C, ABI1, ABI2, ABI3, ABI3BP, ABLIM3, ABR, ABRACL, ABRAXAS2, ACAA1, ACAA2
- ACACA, ACACB, ACAD9, ACADM, ACADS, ACADSB, ACADVL, ACAN, ACAP1, ACAT1, ACAT2, ACBD3, ACBD5, ACBD6, ACE, ACE2, ACKR3, ACLY, ACO1, ACO2, ACOT1, ACOT13, ACOT7, ACOT9, ACOX1, ACOX3, ACP1, ACP2, ACP5, ACSL1, ACSL3, ACSL4, ACSL5, ACSL6, ACSS2, ACTA1, ACTA2, ACTB, ACTBL2, ACTC1, ACTG1, ACTG2, ACTL6A, ACTL8, ACTN1, ACTN2, ACTN3, ACTN4, ACTR10, ACTR1A
- ACTR1B, ACTR2, ACTR3, ACTR3B, ACVR1, ACY1, ACYP1, ACYP2, ADA, ADAM10, ADAM12, ADAM15, ADAM17, ADAM18, ADAM9, ADAMTS1, ADAMTS12, ADAMTS13, ADAMTS15, ADAMTS16, ADAMTS19, ADAMTS2, ADAMTS3, ADAMTS4, ADAMTS7, ADAMTSL3, ADAMTSL4, ADAMTSL5, ADAR, ADAT1, ADCY3, ADCY4, ADCY6, ADCY7, ADCY9, ADD1, ADD3, ADGRE2, ADGRE5, ADGRF1, ADGRG1, ADGRG2, ADGRG6, ADH1A, ADH1B, ADH1C, ADH5, ADH6, ADI1, ADIPOR1
- ADISSP, ADK, ADPGK, ADPRS, ADRA1D, ADRA2A, ADRB2, ADRM1, ADSL, ADSS2, AFAP1L2, AFDN, AFF4, AFG2A, AFG2B, AFG3L2, AGA, AGFG1, AGK, AGL, AGO2, AGPAT5, AGPS, AGR2, AGR3, AGRN, AGT, AGTRAP, AHCY, AHCYL1, AHCYL2, AHNAK, AHNAK2, AHR, AHSA1, AHSG, AIDA, AIF1, AIF1L, AIFM1, AIFM2, AIMP1, AIMP2, AIP, AIRIM, AJUBA, AK1, AK2, AK3, AK4
- AKAP1, AKAP11, AKAP12, AKAP13, AKAP14, AKAP9, AKIRIN2, AKR1A1, AKR1B1, AKR1B10, AKR1B15, AKR1C1, AKR1C2, AKR1C3, AKR1C4, AKR1D1, AKR7A2, AKR7A3, AKT1, AKT2, ALAD, ALB, ALCAM, ALDH16A1, ALDH18A1, ALDH1A1, ALDH1A2, ALDH1A3, ALDH1B1, ALDH1L1, ALDH1L2, ALDH2, ALDH3A1, ALDH3A2, ALDH3B1, ALDH4A1, ALDH5A1, ALDH7A1, ALDH8A1, ALDH9A1, ALDOA, ALDOB, ALDOC, ALG1, ALG13, ALG14, ALG2, ALG5, ALK, ALKAL2
- ALKBH5, ALOX12B, ALPG, ALPI, ALPK3, ALPP, ALYREF, AMACR, AMDHD2, AMPD2, AMPD3, AMY1A, ANAPC1, ANAPC10, ANAPC16, ANAPC2, ANAPC4, ANAPC5, ANAPC7, ANG, ANGEL2, ANGPT1, ANGPTL1, ANGPTL2, ANGPTL4, ANK1, ANK3, ANKFY1, ANKH, ANKIB1, ANKRD12, ANKRD13A, ANKRD18A, ANKRD20A1, ANKRD20A4P, ANKRD22, ANKRD27, ANKRD28, ANKRD36, ANKRD36B, ANKRD61, ANKUB1, ANKZF1, ANLN, ANO1, ANO10, ANO6, ANP32A, ANP32B, ANP32E
- ANPEP, ANTXR1, ANTXR2, ANXA1, ANXA10, ANXA11, ANXA13, ANXA2, ANXA2P2, ANXA3, ANXA4, ANXA5, ANXA6, ANXA7, ANXA8, ANXA8L1, AOC1, AOX1, AP1B1, AP1G1, AP1M1, AP1M2, AP1S1, AP1S3, AP2A1, AP2A2, AP2B1, AP2M1, AP2S1, AP3B1, AP3D1, AP3M1, AP3S1, AP3S2, AP5B1, APBB1IP, APC, APCDD1, APEH, APEX1, APH1A, API5, APIP, APLP2, APMAP, APOA1, APOA2, APOB, APOBEC3C, APOBEC3F
- APOBEC3G, APOC1, APOC2, APOC3, APOD, APOE, APOL2, APOM, APOO, APOOL, APP, APPL1, APPL2, APRT, AQR, ARAP1, ARCN1, AREG, ARF1, ARF3, ARF4, ARF5, ARF6, ARFGAP1, ARFGEF1, ARFGEF2, ARFIP1, ARFIP2, ARFRP1, ARG1, ARGLU1, ARHGAP1, ARHGAP15, ARHGAP17, ARHGAP18, ARHGAP26, ARHGAP27, ARHGAP29, ARHGAP32, ARHGAP35, ARHGAP45, ARHGAP5, ARHGAP8, ARHGDIA, ARHGDIB, ARHGEF1, ARHGEF10, ARHGEF10L, ARHGEF12, ARHGEF16
- ARHGEF17, ARHGEF18, ARHGEF2, ARHGEF39, ARHGEF40, ARHGEF6, ARHGEF7, ARID1A, ARID5A, ARL1, ARL15, ARL2, ARL2BP, ARL3, ARL4A, ARL4C, ARL6IP1, ARL6IP5, ARL8A, ARL8B, ARMC10, ARMC6, ARMC8, ARMC9, ARMT1, ARPC1A, ARPC1B, ARPC2, ARPC3, ARPC4, ARPC5, ARPC5L, ARRB1, ARRDC1, ARSA, ARSH, ARSI, ARVCF, ASAH1, ASAP1, ASB9, ASCC3, ASF1A, ASF1B, ASH1L, ASH2L, ASIC4, ASL, ASNS, ASPH
- ASPM, ASPSCR1, ASRGL1, ASS1, ASXL3, ATAD3A, ATAD3B, ATG3, ATG4B, ATG7, ATG9A, ATIC, ATL1, ATL2, ATL3, ATM, ATOX1, ATP10A, ATP11A, ATP11B, ATP11C, ATP12A, ATP13A1, ATP13A3, ATP1A1, ATP1A2, ATP1A3, ATP1A4, ATP1B1, ATP1B3, ATP2A2, ATP2A3, ATP2B1, ATP2B2, ATP2B3, ATP2B4, ATP2C1, ATP4A, ATP4B, ATP5F1A, ATP5F1B, ATP5F1C, ATP5F1D, ATP5ME, ATP5MF, ATP5MG, ATP5MK, ATP5PB, ATP5PD, ATP5PF
- ATP5PO, ATP6AP1, ATP6AP2, ATP6V0A1, ATP6V0A2, ATP6V0C, ATP6V0D1, ATP6V0D2, ATP6V1A, ATP6V1B1, ATP6V1B2, ATP6V1C1, ATP6V1D, ATP6V1E1, ATP6V1F, ATP6V1G1, ATP6V1H, ATP7A, ATP8B1, ATP8B2, ATP8B4, ATP9A, ATP9B, ATR, ATRN, ATRX, ATXN10, ATXN2L, ATXN7L3B, AUH, AUP1, AURKB, AVL9, AXL, AZGP1, B2M, B3GALNT1, B3GALT5, B3GALT6, B3GAT3, B3GNT2, B3GNT3, B4GALT1, B4GALT3, B4GALT4, B4GALT5, B4GAT1, BAAT, BABAM1, BABAM2
- BACE2, BAG2, BAG3, BAG5, BAG6, BAIAP2, BAIAP2L1, BANF1, BASP1, BAX, BAZ1A, BAZ1B, BCAM, BCAP29, BCAP31, BCAS2, BCAT1, BCCIP, BCHE, BCL2, BCL2L1, BCL2L12, BCL2L13, BCLAF1, BCR, BCS1L, BDH1, BDH2, BEST4, BET1, BET1L, BGN, BHLHA15, BHMT2, BID, BIN1, BIRC5, BIRC6, BLK, BLM, BLMH, BLOC1S1, BLOC1S2, BLOC1S4, BLOC1S6, BLTP1, BLVRA, BLVRB, BMP2, BMP2K
- BMP4, BMP6, BMP7, BMX, BNIP2, BNIP3, BNIPL, BOD1L1, BOLA2, BOP1, BPGM, BPI, BPIFA1, BPIFB1, BPNT1, BPNT2, BPTF, BRAT1, BRCC3, BRD10, BRD4, BRI3, BRI3BP, BRIX1, BRK1, BROX, BRWD3, BSG, BSPRY, BST1, BST2, BTAF1, BTF3, BTF3L4, BTK, BTN2A1, BTN3A2, BUB3, BUD23, BUD31, BYSL, BZW1, BZW2, C10orf67, C11orf52, C11orf54, C11orf68, C12orf57, C17orf75, C19orf12
- C1QBP, C1QL1, C1QTNF1, C1QTNF3, C1QTNF5, C1QTNF6, C1R, C1S, C1orf21, C21orf58, C2CD5, C2orf49, C2orf72, C2orf88, C3, C3orf49, C4A, C4B, C4BPA, C4orf17, C5, C6, C6orf132, C8B, C8orf33, C8orf82, C9, CA1, CA12, CA13, CA14, CA2, CA9, CAB39, CAB39L, CABYR, CACNA1D, CACNA1E, CACNA2D1, CACNA2D2, CACNA2D4, CACYBP, CAD, CADM1, CADM4, CALB2, CALCA, CALCB, CALD1, CALHM2
- CALHM4, CALHM5, CALM1, CALM2, CALM3, CALML3, CALML5, CALR, CALU, CAMK2A, CAMK2B, CAMK2D, CAMK2G, CAND1, CAND2, CANT1, CANX, CAP1, CAP2, CAPG, CAPN1, CAPN2, CAPN5, CAPN6, CAPN7, CAPN9, CAPNS1, CAPNS2, CAPRIN1, CAPS, CAPZA1, CAPZA2, CAPZB, CARD16, CARHSP1, CARM1, CARMIL1, CARMIL2, CARS1, CARS2, CASK, CASP1, CASP14, CASP2, CASP3, CASP6, CASP7, CASP8, CASR, CAST
- CAT, CATSPERD, CAV1, CAV2, CAVIN2, CAVIN3, CBFB, CBR1, CBR3, CBR4, CBS, CBX1, CBX3, CBX5, CBY1, CC2D1A, CC2D1B, CCAR1, CCAR2, CCBE1, CCDC124, CCDC127, CCDC169, CCDC22, CCDC25, CCDC30, CCDC47, CCDC50, CCDC54, CCDC57, CCDC6, CCDC73, CCDC80, CCDC88A, CCL20, CCL5, CCM2, CCN1, CCN2, CCN3, CCN4, CCN5, CCND2, CCNY, CCNYL1, CCR1, CCRL2, CCS, CCT2, CCT3
- CCT4, CCT5, CCT6A, CCT6B, CCT7, CCT8, CCZ1B, CD101, CD109, CD14, CD151, CD1B, CD1C, CD274, CD276, CD28, CD2AP, CD320, CD33, CD36, CD37, CD38, CD3D, CD3E, CD4, CD40, CD40LG, CD44, CD46, CD47, CD5, CD53, CD55, CD58, CD59, CD5L, CD6, CD63, CD7, CD70, CD74, CD81, CD82, CD8A, CD9, CD99, CD99L2, CDA, CDAN1, CDC123
- CDC16, CDC23, CDC27, CDC37, CDC42, CDC42BPA, CDC42BPB, CDC42BPG, CDC42SE1, CDC42SE2, CDC45, CDC5L, CDC73, CDCA8, CDCP1, CDH1, CDH13, CDH17, CDH2, CDH3, CDHR2, CDHR5, CDIPT, CDK1, CDK10, CDK11A, CDK18, CDK2, CDK3, CDK4, CDK5, CDK5RAP3, CDK6, CDK9, CDKN2A, CDKN2AIPNL, CDKN2C, CDO1, CDS2, CDSN, CDV3, CEACAM1, CEACAM5, CEACAM6, CEACAM7, CEACAM8, CEBPZ, CEL, CELA1, CELF1
- CELF2, CELSR1, CELSR2, CEMIP, CEMIP2, CENPE, CENPF, CENPK, CEP135, CEP170, CEP41, CEP55, CEP85L, CEP89, CERS2, CES1, CES2, CES5A, CETN2, CFAP20, CFAP298, CFAP45, CFAP54, CFD, CFH, CFI, CFL1, CFL2, CFLAR, CGB1, CGN, CGNL1, CHAC2, CHAF1B, CHAMP1, CHCHD2, CHCHD3, CHCHD6, CHD3, CHD4, CHD5, CHD6, CHERP, CHGA, CHGB, CHID1, CHKA, CHLSN, CHMP1A, CHMP1B
- CHMP2A, CHMP2B, CHMP3, CHMP4A, CHMP4B, CHMP4C, CHMP5, CHMP6, CHN2, CHORDC1, CHP1, CHRDL1, CHRFAM7A, CHST11, CHST14, CHST4, CHSY3, CHUK, CHURC1, CIAO2A, CIAO2B, CIAPIN1, CIB1, CIC, CILP, CILP2, CINP, CIP2A, CIRBP, CISD1, CISD2, CIT, CKAP4, CKAP5, CKB, CKM, CKMT1A, CKMT2, CKS1B, CLASP1, CLASP2, CLCA2, CLCN3, CLCN5, CLCN7, CLDN1, CLDN10, CLDN11, CLDN12, CLDN15
- CLDN2, CLDN3, CLDN4, CLDN6, CLDN7, CLDN8, CLDND1, CLEC11A, CLEC12A, CLIC1, CLIC2, CLIC3, CLIC4, CLIC5, CLIC6, CLINT1, CLIP1, CLMP, CLN3, CLN6, CLNS1A, CLPP, CLPTM1, CLPTM1L, CLRN3, CLSTN1, CLSTN2, CLSTN3, CLTA, CLTB, CLTC, CLTCL1, CLU, CLUH, CMAS, CMBL, CMC1, CMIP, CMPK1, CMSS1, CMTM4, CMTM6, CMTM7, CMTR1, CNBD2, CNBP, CNDP2, CNEP1R1, CNIH4, CNKSR2
- CNKSR3, CNN1, CNN2, CNN3, CNNM2, CNNM3, CNNM4, CNOT1, CNOT10, CNOT11, CNOT2, CNOT3, CNOT7, CNOT9, CNP, CNPY2, CNPY3, CNRIP1, CNTN1, CNTROB, COA3, COASY, COBLL1, COCH, COG1, COG2, COG3, COG4, COG5, COG6, COG7, COG8, COIL, COL10A1, COL11A1, COL12A1, COL14A1, COL15A1, COL16A1, COL18A1, COL19A1, COL1A1, COL1A2, COL21A1, COL22A1, COL24A1, COL26A1, COL2A1, COL4A1, COL4A2
- COL4A5, COL4A6, COL5A1, COL5A2, COL6A1, COL6A2, COL6A3, COL7A1, COL8A1, COL9A1, COLEC10, COLGALT1, COMMD1, COMMD10, COMMD2, COMMD3, COMMD4, COMMD5, COMMD6, COMMD9, COMT, COMTD1, COPA, COPB1, COPB2, COPE, COPG1, COPG2, COPS2, COPS3, COPS4, COPS5, COPS6, COPS7A, COPS7B, COPS8, COPZ1, COQ4, COQ6, COQ9, CORO1A, CORO1B, CORO1C, CORO6, CORO7, COTL1, COX17, COX20, COX4I1, COX5A
- COX5B, COX6B1, COX6C, COX7A2, COX7C, CP, CPA4, CPD, CPE, CPED1, CPLX2, CPM, CPNE1, CPNE2, CPNE3, CPNE5, CPNE8, CPOX, CPPED1, CPQ, CPS1, CPSF1, CPSF2, CPSF3, CPSF6, CPSF7, CPT2, CPTP, CPVL, CPZ, CRABP1, CRABP2, CRACDL, CRAMP1, CRAT, CRB1, CRB3, CRCP, CREG1, CRIM1, CRIP1, CRIP2, CRISPLD1, CRK, CRKL, CRMP1, CRNKL1, CROCC, CRTAP, CRYAB
- CRYBB1, CRYBG1, CRYBG3, CRYL1, CRYZ, CRYZL1, CS, CSAD, CSDE1, CSE1L, CSF1, CSF2RA, CSK, CSNK1A1, CSNK1A1L, CSNK1G1, CSNK1G2, CSNK1G3, CSNK2A1, CSNK2A2, CSNK2A3, CSNK2B, CSPG4, CSRP1, CSRP2, CST1, CST3, CST4, CST6, CSTA, CSTB, CSTF1, CSTF2, CSTF3, CT45A2, CT55, CTAG1B, CTBP1, CTBP2, CTCFL, CTDSP1, CTDSPL, CTH, CTHRC1, CTNNA1, CTNNA2, CTNNA3, CTNNB1, CTNNBIP1, CTNNBL1
- CTNND1, CTPS1, CTPS2, CTR9, CTSA, CTSB, CTSC, CTSD, CTSG, CTSH, CTSK, CTSL, CTSS, CTSV, CTSZ, CTTN, CUL1, CUL2, CUL3, CUL4A, CUL4B, CUL5, CUL9, CUTA, CWC22, CWC27, CXADR, CXCL1, CXCL12, CXCL16, CXCL5, CXCL6, CXCL8, CXCR4, CYB561D2, CYB5A, CYB5B, CYB5R1, CYB5R2, CYB5R3, CYBA, CYBB, CYBRD1, CYCS, CYFIP1, CYFIP2, CYGB, CYP4F11, CYP51A1, CYRIA
- CYRIB, CYSRT1, CYSTM1, CYTH1, CYTH2, CYTH3, CYTL1, CZIB, DAAM1, DAAM2, DAB1, DAB2, DAD1, DAG1, DAGLB, DAP3, DARS1, DARS2, DAZAP1, DAZAP2, DBI, DBN1, DBNL, DBT, DCAF1, DCAF16, DCAF7, DCBLD2, DCC, DCD, DCDC1, DCK, DCLK1, DCPS, DCTD, DCTN1, DCTN2, DCTN3, DCTN4, DCTN5, DCTN6, DCTPP1, DCUN1D1, DCUN1D3, DCUN1D5, DCXR, DDAH1, DDAH2, DDB1, DDI2
- DDOST, DDR1, DDR2, DDRGK1, DDT, DDTL, DDX1, DDX17, DDX18, DDX19A, DDX19B, DDX20, DDX21, DDX23, DDX24, DDX25, DDX27, DDX28, DDX39A, DDX39B, DDX3X, DDX3Y, DDX42, DDX46, DDX47, DDX5, DDX50, DDX54, DDX56, DDX6, DDX60, DECR1, DEF6, DEFA5, DEGS1, DEK, DENND10, DENND2D, DENND4A, DENND4C, DENR, DEPDC7, DEPTOR, DERA, DERL1, DES, DGAT1, DGKA, DHCR24, DHCR7
- DHFR, DHPS, DHRS11, DHRS2, DHRS3, DHRS4, DHRS7, DHRS7B, DHX15, DHX16, DHX29, DHX30, DHX36, DHX38, DHX57, DHX8, DHX9, DIABLO, DIAPH1, DIAPH2, DIAPH3, DICER1, DIMT1, DIP2A, DIP2B, DIP2C, DIRAS1, DIRAS2, DIRAS3, DIS3, DKC1, DKK1, DKK3, DLD, DLG1, DLG3, DLG5, DLGAP4, DLL3, DLST, DMBT1, DMD, DNAAF5, DNAH12, DNAH2, DNAH6, DNAI2, DNAJA1, DNAJA2, DNAJA3
- DNAJA4, DNAJB1, DNAJB11, DNAJB12, DNAJB4, DNAJB6, DNAJB9, DNAJC1, DNAJC10, DNAJC11, DNAJC13, DNAJC16, DNAJC19, DNAJC2, DNAJC3, DNAJC5, DNAJC7, DNAJC8, DNAJC9, DNASE1L1, DNER, DNLZ, DNM1, DNM1L, DNM2, DNM3, DNMT1, DNPEP, DNPH1, DNTTIP1, DOCK1, DOCK11, DOCK2, DOCK5, DOCK6, DOCK7, DOCK8, DOCK9, DOHH, DOLPP1, DOP1B, DPCD, DPEP1, DPF2, DPH5, DPM1, DPM3, DPP3, DPP4, DPP7
- DPP9, DPY30, DPYSL2, DPYSL3, DPYSL4, DRAP1, DRG1, DRG2, DSC1, DSC2, DSC3, DSCR4, DSG1, DSG2, DSG3, DSP, DST, DSTN, DTD1, DTNB, DTX3L, DTX4, DTYMK, DUOX1, DUS3L, DUSP2, DUSP23, DUSP3, DUT, DYNC1H1, DYNC1I1, DYNC1I2, DYNC1LI1, DYNC1LI2, DYNC2H1, DYNLL1, DYNLL2, DYNLRB1, DYNLRB2, DYNLT1, DYNLT3, DYSF, E2F2, E2F8, EBF2, EBI3, EBNA1BP2, EBP, ECE1, ECH1
- ECHDC1, ECHDC3, ECHS1, ECI1, ECM1, ECPAS, ECT2, EDAR, EDC3, EDC4, EDF1, EDIL3, EDN2, EDNRB, EEA1, EEF1A1, EEF1A1P5, EEF1A2, EEF1B2, EEF1D, EEF1E1, EEF1G, EEF2, EEPD1, EFCAB5, EFCAB6, EFEMP1, EFEMP2, EFHD1, EFHD2, EFL1, EFNB1, EFNB2, EFNB3, EFR3A, EFTUD2, EGFL7, EGFL8, EGFR, EHBP1L1, EHD1, EHD2, EHD3, EHD4, EHHADH, EI24, EIF1, EIF1AD, EIF1AX, EIF1AY
- EIF1B, EIF2A, EIF2AK2, EIF2AK3, EIF2B1, EIF2B2, EIF2B3, EIF2B4, EIF2B5, EIF2S1, EIF2S2, EIF2S3, EIF3A, EIF3B, EIF3C, EIF3CL, EIF3D, EIF3E, EIF3F, EIF3G, EIF3H, EIF3I, EIF3J, EIF3K, EIF3L, EIF3M, EIF4A1, EIF4A2, EIF4A3, EIF4B, EIF4E, EIF4E2, EIF4G1, EIF4G2, EIF4G3, EIF4H, EIF5, EIF5A, EIF5A2, EIF5AL1, EIF5B, EIF6, ELAC2, ELANE, ELAPOR1, ELAVL1, ELL2, ELMO1, ELMO2, ELMO3
- ELMOD2, ELOB, ELOC, ELOVL1, ELOVL5, ELP1, ELP2, ELP3, EMB, EMC1, EMC10, EMC2, EMC3, EMC4, EMC7, EMC8, EMD, EMG1, EMILIN1, EMILIN2, EML3, EML4, EMP3, EN2, ENAH, ENDOD1, ENG, ENO1, ENO2, ENO3, ENOPH1, ENPEP, ENPP1, ENPP3, ENPP4, ENTPD1, ENTPD2, ENTPD8, ENTR1, ENTREP3, ENY2, EPB41, EPB41L1, EPB41L2, EPB41L3, EPB41L4B, EPB41L5, EPCAM, EPDR1, EPG5
- EPHA1, EPHA10, EPHA2, EPHA3, EPHA4, EPHA5, EPHA6, EPHA7, EPHA8, EPHB1, EPHB2, EPHB3, EPHB4, EPHB6, EPHX1, EPHX2, EPN1, EPN2, EPN3, EPPK1, EPRS1, EPS15, EPS15L1, EPS8, EPS8L1, EPS8L2, EPS8L3, EPX, ERAP1, ERAP2, ERBB2, ERBB3, ERBB4, ERBIN, ERC1, ERCC6L, EREG, ERG28, ERGIC1, ERGIC2, ERGIC3, ERH, ERI1, ERICH5, ERLIN1, ERLIN2, ERMP1, ERO1A, ERP29, ERP44
- ERVK-19, ERVV-2, ESAM, ESCO2, ESD, ESRP1, ESRP2, ESYT1, ESYT2, ETF1, ETFA, ETFB, ETHE1, ETNK1, EVA1A, EVA1B, EVI2B, EVL, EVPL, EWSR1, EXOC1, EXOC2, EXOC3, EXOC4, EXOC5, EXOC6, EXOC6B, EXOC7, EXOC8, EXOSC1, EXOSC10, EXOSC2, EXOSC3, EXOSC4, EXOSC5, EXOSC6, EXOSC7, EXOSC8, EXOSC9, EXT1, EZR, F10, F11R, F13A1, F2R, F2RL1, F3, F5, F7, F8A3
- FAAH2, FABP1, FABP2, FABP3, FABP5, FABP6, FABP7, FADD, FAF1, FAF2, FAH, FAHD1, FAHD2A, FAM107B, FAM120A, FAM136A, FAM162A, FAM168A, FAM168B, FAM171A1, FAM177A1, FAM180A, FAM186A, FAM20C, FAM210A, FAM234A, FAM241B, FAM3B, FAM3C, FAM50A, FAM83B, FAM83C, FAM83F, FAM83H, FAM91A1, FAM98A, FAM98B, FANCI, FAP, FAR2, FARP1, FARP2, FARSA, FARSB, FAS, FASLG, FASN, FAT1, FAT2, FAT4
- FAU, FBL, FBLL1, FBLN1, FBLN2, FBLN5, FBLN7, FBN1, FBN3, FBP1, FBP2, FBXL12, FBXO2, FBXO6, FBXO7, FCAR, FCER1G, FCGBP, FCGR2A, FCHO1, FCHO2, FCRLA, FCSK, FDFT1, FDPS, FDXR, FECH, FEN1, FERMT1, FERMT2, FERMT3, FGA, FGB, FGD4, FGF19, FGF2, FGFBP1, FGFBP2, FGFR2, FGFRL1, FGG, FGL1, FGR, FH, FHAD1, FHDC1, FHL1, FHL2, FIBIN, FIBP
- FICD, FIS1, FJX1, FKBP10, FKBP11, FKBP15, FKBP1A, FKBP2, FKBP3, FKBP4, FKBP5, FKBP9, FLAD1, FLG2, FLII, FLNA, FLNB, FLNC, FLOT1, FLOT2, FLRT3, FLT1, FLT4, FLVCR1, FMN1, FMNL1, FMNL2, FMNL3, FMOD, FMR1, FN1, FN3K, FN3KRP, FNDC1, FNTA, FOLR1, FOXO1, FRAS1, FREM2, FRG1, FRK, FRMD6, FRMD8, FRRS1, FRS2, FRYL, FSCN1, FSIP2, FST, FSTL1
- FTH1, FTL, FTO, FTSJ3, FUBP1, FUBP3, FUCA1, FUCA2, FUNDC1, FUOM, FUS, FUT3, FUT8, FXN, FXR1, FXR2, FXYD2, FXYD3, FXYD6, FXYD7, FYB1, FYCO1, FYN, FZD2, FZD7, G3BP1, G6PD, GAA, GABARAP, GABARAPL2, GABRQ, GAK, GAL, GAL3ST1, GALC, GALE, GALK1, GALK2, GALM, GALNS, GALNT1, GALNT12, GALNT14, GALNT2, GALNT3, GALNT6, GALNT7, GAMT, GAN, GANAB
- GAP43, GAPDH, GAPDHS, GAPVD1, GAR1, GARS1, GART, GAS6, GAS7, GATAD2A, GATAD2B, GATD1, GATM, GBA1, GBA2, GBE1, GBF1, GBP1, GBP2, GC, GCA, GCC1, GCDH, GCHFR, GCLC, GCLM, GCN1, GCNT3, GCSH, GDA, GDE1, GDF10, GDF15, GDI1, GDI2, GDPD3, GDPD5, GEMIN2, GEMIN4, GEMIN5, GEMIN7, GEN1, GET3, GET4, GFAP, GFM1, GFM2, GFPT1, GFPT2, GFRA1
- GFUS, GGA1, GGA2, GGACT, GGCT, GGH, GGPS1, GGT1, GGT2P, GGT5, GHDC, GHITM, GID8, GIGYF2, GIMAP5, GINS1, GINS2, GINS3, GINS4, GIPC1, GIPC2, GIT1, GIT2, GJA1, GJA10, GJA5, GJB1, GJB2, GKAP1, GLA, GLB1, GLDC, GLG1, GLIPR1, GLIPR2, GLMN, GLMP, GLO1, GLOD4, GLRX, GLRX3, GLRX5, GLS, GLT8D1, GLT8D2, GLTP, GLUD1, GLUD2, GLUL, GLYR1
- GM2A, GMDS, GMFB, GMFG, GMNN, GMPPA, GMPPB, GMPR, GMPS, GNA11, GNA12, GNA13, GNA14, GNA15, GNAI1, GNAI2, GNAI3, GNAL, GNAO1, GNAQ, GNAS, GNAT1, GNAT2, GNAT3, GNAZ, GNB1, GNB1L, GNB2, GNB3, GNB4, GNE, GNG10, GNG11, GNG12, GNG2, GNG4, GNG5, GNG7, GNL1, GNL3, GNPDA1, GNPDA2, GNPNAT1, GNPTG, GNS, GOLGA2, GOLGA3, GOLGA4, GOLGA5, GOLGA7
- GOLGA7B, GOLGB1, GOLIM4, GOLM1, GOLM2, GOLPH3, GOLPH3L, GOLT1B, GORASP2, GOSR1, GOSR2, GOT1, GOT2, GP1BB, GP2, GPA33, GPC1, GPC2, GPC4, GPC6, GPD1, GPD1L, GPD2, GPHN, GPI, GPM6A, GPM6B, GPN1, GPN2, GPNMB, GPR107, GPR119, GPR135, GPR143, GPR149, GPR180, GPR183, GPR39, GPR89B, GPRC5A, GPRC5B, GPRC5C, GPRIN1, GPS1, GPT2, GPX1, GPX2, GPX4, GPX8, GRAP2
- GRB2, GRB7, GREB1, GREB1L, GRHL2, GRHPR, GRIK3, GRIN2A, GRIPAP1, GRK2, GRK5, GRK6, GRN, GRPEL1, GRPR, GRSF1, GRTP1, GRWD1, GSDMB, GSDMD, GSDME, GSE1, GSK3A, GSK3B, GSKIP, GSN, GSPT1, GSPT2, GSR, GSS, GSTA2, GSTK1, GSTM1, GSTM2, GSTM3, GSTM4, GSTM5, GSTO1, GSTP1, GSTT1, GSTT2B, GSTZ1, GTF2A2, GTF2B, GTF2E2, GTF2F1, GTF3C3, GTF3C4, GTF3C5, GTPBP1
- GTPBP4, GUCD1, GUK1, GULP1, GUSB, GYG1, GYPA, GYS1, GZMB, H1-0, H1-1, H1-10, H1-2, H1-3, H1-4, H1-5, H1-6, H1-9P, H2AC1, H2AC12, H2AC14, H2AC15, H2AC18, H2AC20, H2AC21, H2AC25, H2AC4, H2AC6, H2AC7, H2AJ, H2AX, H2AZ1, H2AZ2, H2BC1, H2BC11, H2BC12, H2BC13, H2BC14, H2BC15, H2BC17, H2BC18, H2BC21, H2BC26, H2BC3, H2BC5, H2BC7, H2BC9, H3-3A, H3-4, H3-5
- H3C11, H3C15, H4C4, HAAO, HABP2, HACD3, HADH, HADHA, HADHB, HAGH, HAPLN1, HAPLN3, HARS1, HARS2, HAS2, HAT1, HAUS2, HAUS6, HAUS7, HAUS8, HAVCR1, HBA2, HBB, HBD, HBE1, HBG1, HBG2, HBS1L, HBZ, HCK, HCLS1, HDAC1, HDAC2, HDAC3, HDAC6, HDDC2, HDGF, HDGFL1, HDGFL2, HDHD2, HDHD3, HDHD5, HDLBP, HEATR1, HEATR3, HEATR5A, HEATR5B, HEATR6, HEBP1, HEBP2
- HECTD1, HECTD3, HEG1, HELZ2, HEPH, HERC2, HERC4, HERC5, HEXA, HEXB, HEXIM1, HFE, HGD, HGH1, HGS, HHIP, HIBADH, HIBCH, HIC2, HID1, HIF1AN, HIGD1A, HIKESHI, HINT1, HINT2, HINT3, HIP1, HIP1R, HK1, HK2, HKDC1, HLA-A, HLA-B, HLA-C, HLA-DPB1, HLA-DRA, HLA-DRB1, HLA-DRB3, HLA-DRB4, HLA-E, HLA-F, HLA-G, HLA-H, HM13, HMBS, HMCES, HMCN1, HMCN2, HMGA1, HMGA2
- HMGB1, HMGB2, HMGB3, HMGCL, HMGCS1, HMOX1, HMOX2, HNRNPA0, HNRNPA1, HNRNPA1L2, HNRNPA2B1, HNRNPA3, HNRNPAB, HNRNPC, HNRNPCL1, HNRNPD, HNRNPDL, HNRNPF, HNRNPH1, HNRNPH2, HNRNPH3, HNRNPK, HNRNPL, HNRNPLL, HNRNPM, HNRNPR, HNRNPU, HNRNPUL2, HOGA1, HOMER3, HOOK1, HOOK3, HP, HP1BP3, HPCA, HPCAL1, HPGD, HPR, HPRT1, HPX, HRAS, HRNR, HS1BP3, HS3ST1, HS3ST3B1, HSD17B10, HSD17B11, HSD17B12, HSD17B2, HSD17B4
- HSD17B8, HSD3B7, HSDL2, HSF2BP, HSH2D, HSP90AA1, HSP90AA2P, HSP90AA4P, HSP90AB1, HSP90AB2P, HSP90AB3P, HSP90B1, HSPA12A, HSPA13, HSPA14, HSPA1A, HSPA1B, HSPA1L, HSPA2, HSPA4, HSPA4L, HSPA5, HSPA6, HSPA7, HSPA8, HSPA9, HSPB1, HSPB6, HSPB7, HSPBP1, HSPD1, HSPE1, HSPG2, HSPH1, HTATIP2, HTATSF1, HTRA1, HTRA2, HTRA3, HTT, HUS1, HUWE1, HVCN1, HYAL1, HYAL2, HYCC1, HYOU1, HYPK, IAH1, IARS1
- IARS2, ICAM1, ICAM2, ICAM3, ICAM5, IDE, IDH1, IDH2, IDH3A, IDH3B, IDI1, IFI16, IFI30, IFI35, IFI44L, IFIT1, IFIT2, IFIT3, IFIT5, IFITM1, IFITM2, IFITM3, IFNGR1, IFRD1, IFT20, IFT22, IFT25, IFT27, IFT46, IFT57, IGBP1, IGF1R, IGF2, IGF2BP1, IGF2BP2, IGF2BP3, IGF2R, IGFALS, IGFBP2, IGFBP3, IGFBP4, IGFBP5, IGFBP6, IGFBP7, IGHG1, IGHG2, IGHG3, IGHG4, IGHM, IGHMBP2
- IGHV1-69, IGHV3-23, IGHV4-31, IGKC, IGKV1-5, IGKV2-24, IGKV3-20, IGLL5, IGSF10, IGSF3, IGSF8, IKBIP, IKBKB, IKBKG, IKZF3, IL10RB, IL17RA, IL18, IL1RAP, IL1RAPL1, IL26, IL33, IL4I1, IL6R, IL6ST, IL7R, ILF2, ILF3, ILK, ILKAP, ILVBL, IMMT, IMP3, IMP4, IMPA1, IMPA2, IMPDH1, IMPDH2, INCENP, INF2, INHBA, INHBB, INHBE, INPP1, INPP4B, INPP5A, INPP5D, INPPL1, INSR, INTS2
- INTS4, INTS5, INTS9, INVS, IPO11, IPO13, IPO4, IPO5, IPO7, IPO8, IPO9, IQGAP1, IQGAP2, IQGAP3, IRAK1, IREB2, IRF2BP2, IRF3, IRF5, IRGQ, IRS2, ISG15, ISG20, ISOC1, ISOC2, IST1, ISYNA1, ITCH, ITFG1, ITGA1, ITGA11, ITGA2, ITGA3, ITGA4, ITGA5, ITGA6, ITGA7, ITGA8, ITGA9, ITGAL, ITGAM, ITGAV, ITGB1, ITGB1BP1, ITGB2, ITGB3, ITGB4, ITGB5, ITGB6, ITGB7
- ITGB8, ITIH2, ITIH4, ITIH6, ITLN1, ITM2A, ITM2B, ITM2C, ITPA, ITPK1, ITPR1, ITPR2, ITPR3, ITPRID1, ITPRIPL2, ITSN1, ITSN2, IVL, JAG1, JAGN1, JAK1, JAK2, JAK3, JAM3, JCHAIN, JOSD1, JPT1, JPT2, JUNB, JUP, KANK1, KANK2, KARS1, KATNA1, KATNAL1, KATNAL2, KBTBD4, KCMF1, KCNAB2, KCNAB3, KCNE1, KCNH4, KCNH8, KCNN4, KCNQ1, KCT2, KCTD12, KCTD14, KCTD5, KDM1A
- KDM2B, KDM3A, KDM7A, KDR, KDSR, KEAP1, KGD4, KHDRBS1, KHSRP, KIAA0319, KIAA0319L, KIAA0586, KIAA1217, KIAA1549L, KIAA2013, KIDINS220, KIF11, KIF13A, KIF13B, KIF14, KIF15, KIF16B, KIF18A, KIF1C, KIF20A, KIF20B, KIF21A, KIF23, KIF2A, KIF2C, KIF3A, KIF3B, KIF4A, KIF4B, KIF5A, KIF5B, KIF5C, KIFAP3, KIFBP, KIFC3, KIN, KIR3DL2, KIRREL1, KIT, KIZ, KLC1, KLC2, KLC4, KLF5, KLHL15
- KLHL17, KLHL28, KLK10, KLK6, KLRG2, KNTC1, KPLCE, KPNA1, KPNA2, KPNA3, KPNA4, KPNA5, KPNA6, KPNB1, KPRP, KRAS, KRR1, KRT1, KRT10, KRT12, KRT13, KRT14, KRT15, KRT16, KRT17, KRT18, KRT19, KRT2, KRT20, KRT24, KRT25, KRT27, KRT28, KRT3, KRT31, KRT32, KRT33A, KRT33B, KRT34, KRT35, KRT36, KRT37, KRT38, KRT4, KRT40, KRT5, KRT6A, KRT6B, KRT6C, KRT7
- KRT71, KRT72, KRT73, KRT74, KRT75, KRT76, KRT77, KRT78, KRT79, KRT8, KRT80, KRT82, KRT83, KRT84, KRT85, KRT86, KRT87P, KRT9, KRTAP13-2, KRTAP26-1, KRTAP3-2, KRTAP3-3, KRTCAP2, KTN1, KYAT3, KYNU, L1CAM, LACTB, LACTB2, LAD1, LAGE3, LAIR1, LAMA1, LAMA2, LAMA3, LAMA4, LAMA5, LAMB1, LAMB2, LAMB3, LAMC1, LAMC2, LAMP1, LAMP2, LAMTOR1, LAMTOR2, LAMTOR3, LAMTOR4, LAMTOR5, LANCL1
- LANCL2, LAP3, LAPTM4A, LAPTM4B, LARGE1, LARP1, LARP4B, LARP7, LARS1, LAS1L, LASP1, LAT, LAYN, LBP, LBR, LCA5L, LCAT, LCK, LCLAT1, LCMT1, LCN1P1, LCN2, LCP1, LDAF1, LDHA, LDHAL6B, LDHB, LDLR, LDLRAP1, LEFTY1, LEMD2, LEPROT, LEPROTL1, LETM1, LFNG, LGALS1, LGALS12, LGALS3, LGALS3BP, LGALS4, LGALS7B, LGALS8, LGALS9, LGALSL, LGI2, LGMN, LGR5, LHFPL2, LHPP, LIG1
- LIG3, LILRA6, LIMA1, LIMD2, LIME1, LIMS1, LIMS4, LIN7A, LIN7B, LIN7C, LINC00587, LIPA, LIPE, LIPG, LIPH, LIPM, LLGL1, LLGL2, LMAN1, LMAN2, LMAN2L, LMBRD1, LMBRD2, LMF2, LMNA, LMNB1, LMNB2, LMO7, LMOD1, LNPEP, LNPK, LONP1, LOX, LOXL1, LOXL2, LOXL3, LOXL4, LPAR1, LPAR2, LPCAT1, LPCAT2, LPCAT3, LPL, LPP, LPXN, LRATD1, LRATD2, LRBA, LRCH1, LRCH4
- LRFN1, LRP1, LRP10, LRP2, LRP4, LRP5, LRP6, LRP8, LRPAP1, LRPPRC, LRR1, LRRC1, LRRC15, LRRC17, LRRC19, LRRC32, LRRC40, LRRC47, LRRC57, LRRC59, LRRC75A, LRRC8A, LRRC8C, LRRC8D, LRRC8E, LRRC9, LRRD1, LRRFIP1, LRRFIP2, LRRN4, LRSAM1, LRWD1, LSM1, LSM12, LSM14A, LSM14B, LSM2, LSM3, LSM4, LSM5, LSM6, LSM7, LSP1, LSR, LSS, LTA4H, LTBP1, LTBP2, LTBP3, LTBP4
- LTF, LTV1, LUC7L, LUC7L2, LUC7L3, LUM, LURAP1L, LXN, LY6D, LY6E, LY75, LYAR, LYN, LYNX1, LYPD1, LYPD2, LYPD3, LYPLA1, LYPLA2, LYPLAL1, LYRM4, LYZ, LZIC, LZTS1, LZTS3, M6PR, MACC1, MACF1, MACROD1, MACROH2A1, MACROH2A2, MAD2L1BP, MAEA, MAFF, MAGEA10, MAGEA11, MAGEA4, MAGEB2, MAGEB5, MAGEC1, MAGEC2, MAGED2, MAGEE1, MAGI1, MAGOH, MAGOHB, MAGT1, MAIP1, MAK16, MAL2
- MAMDC2, MAN1A1, MAN1A2, MAN1B1, MAN2A1, MAN2B1, MANBA, MANF, MAP1B, MAP1LC3A, MAP1LC3B, MAP1LC3B2, MAP1S, MAP2K1, MAP2K2, MAP2K3, MAP2K4, MAP3K20, MAP3K6, MAP4, MAP4K4, MAP6D1, MAP7, MAP7D1, MAP7D2, MAPK1, MAPK10, MAPK11, MAPK13, MAPK14, MAPK15, MAPK1IP1L, MAPK3, MAPK8, MAPK9, MAPKAP1, MAPKAPK5, MAPKBP1, MAPRE1, MAPRE2, MAPRE3, MARCKS, MARCKSL1, MARK2, MARK3, MARK4, MARS1, MARVELD2, MARVELD3, MASP1
- MAST4, MAT1A, MAT2A, MAT2B, MATN2, MATN3, MATR3, MAVS, MB, MBD2, MBD3, MBLAC2, MBOAT2, MBOAT7, MBP, MBTPS1, MCAM, MCCC2, MCF2L2, MCFD2, MCM2, MCM3, MCM4, MCM5, MCM6, MCM7, MCTS1, MCU, MDC1, MDH1, MDH2, MDK, MDN1, ME1, ME2, MEAK7, MED1, MED10, MED11, MED13, MED18, MED20, MED21, MED22, MED23, MED24, MED30, MED31, MED4, MED8
- MEF2A, MEF2C, MEF2D, MEGF9, MELTF, MEMO1, MEP1A, MEPCE, MERTK, MESD, MEST, MET, METAP1, METAP2, METRNL, METTL1, METTL13, MFAP2, MFAP4, MFAP5, MFF, MFGE8, MFN1, MFSD10, MFSD12, MFSD14B, MFSD6, MGAM, MGAT1, MGAT5, MGLL, MGME1, MGMT, MGP, MGRN1, MGST1, MGST3, MIA, MIA3, MICA, MICAL1, MICAL3, MICALL1, MICB, MICOS10, MICOS13, MICU2, MID1, MIDN, MIEN1

Category: Colorectal cancer cells (part 1 of 2)